Curated chemical-gene interactions, Comparative Toxicogenomics Database
Organism: Mus musculus

The compound results in decreased phosphorylation of protein:
- Akt1, Rps6 (PMID 27542212)

Interactions in context:
- the compound inhibits the reaction [KMT2A protein results in decreased susceptibility to molibresib] (PMID 26367796)

Effects on cell and tissue processes:
- the compound results in decreased branching involved in mammary gland duct morphogenesis, in Mammary Glands, Animal (PMID 27542212)
- the compound results in decreased viral life cycle, in Fibroblasts, Cell Line, Transformed (PMID 30918074)

Compound: pyrvinium (MeSH C024631)
